Biosynthesis of amino acids in Sungouiella intermedia
Subsystem of sintGEM, a genome-scale metabolic model of Sungouiella intermedia. It holds 135 reactions and 95 genes.

reaction | equation | compartment | EC | gene rule | PMID
2-deoxy-D-arabino-heptulosonate 7-phosphate synthetase | D-erythrose 4-phosphate + H2O + phosphoenolpyruvate -> 7-phospho-2-dehydro-3-deoxy-D-arabino-heptonic acid + phosphate | mitochondrion | 2.5.1.54 | YDR035W [Seq_2417] or YBR249C [Seq_4899] | -
2-oxo-4-methyl-3-carboxypentanoate decarboxylation | (2S)-2-isopropyl-3-oxosuccinate + H+ -> 4-methyl-2-oxopentanoate + CO2 | cytoplasm | 2.6.1.42 | YHR208W [Seq_584] | -
leucine transaminase | 2-oxoglutarate + L-leucine <-> 4-methyl-2-oxopentanoate + L-glutamate | cytoplasm | 2.6.1.42 | YHR208W [Seq_584] | 9748245
2-aminoadipate transaminase | 2-oxoadipic acid + L-glutamate <-> 2-oxoglutarate + L-2-aminoadipate | cytoplasm | 2.6.1.39, 2.6.1.57, 2.6.1.7 | YER152C [Seq_3845] or YGL202W [Seq_4947] or YJL060W [Seq_650] | 10714900, 19342587
aspartate transaminase | 2-oxoglutarate + L-aspartate <-> L-glutamate + oxaloacetate | cytoplasm | 2.6.1.1 | YLR027C [Seq_4704] or YKL106W [Seq_985] | 1859361
glutamate 5-kinase | ATP + L-glutamate -> ADP + L-gamma-glutamyl phosphate | cytoplasm | 2.7.2.11 | YDR300C [Seq_1948] | -
glutamate-5-semialdehyde dehydrogenase | H+ + L-gamma-glutamyl phosphate + NADPH -> L-glutamic 5-semialdehyde + NADP(+) + phosphate | cytoplasm | 1.2.1.41 | YOR323C [Seq_3045] | -
isocitrate dehydrogenase (NADP) | isocitrate + NADP(+) -> 2-oxoglutarate + CO2 + NADPH | cytoplasm | 1.1.1.42 | YDL066W [Seq_4931] or YDL066W [Seq_4932] | 9175438
glutamate synthase (NADH2) | 2-oxoglutarate + H+ + L-glutamine + NADH -> 2 L-glutamate + NAD | cytoplasm | 1.4.1.14 | YDL171C [Seq_224] | 9657994
glutamine synthetase | ammonium + ATP + L-glutamate -> ADP + H+ + L-glutamine + phosphate | cytoplasm | 6.3.1.2 | YPR035W [Seq_2901] | 9611819
anthranilate synthase | chorismate + L-glutamine -> anthranilate + H+ + L-glutamate + pyruvate | cytoplasm | 4.1.3.27 | YER090W [Seq_4725] and YKL211C [Seq_5389] | 8001582
anthranilate phosphoribosyltransferase | anthranilate + PRPP -> diphosphate + N-(5-phospho-beta-D-ribosyl)anthranilate | cytoplasm | 2.4.2.18 | YDR354W [Seq_4247] | -
phosphoribosylanthranilate isomerase | N-(5-phospho-beta-D-ribosyl)anthranilate -> 1-(2-carboxyphenylamino)-1-deoxy-D-ribulose 5-phosphate | cytoplasm | 5.3.1.24 | YDR007W [Seq_1771] | 348687
indole-3-glycerol-phosphate synthase | 1-(2-carboxyphenylamino)-1-deoxy-D-ribulose 5-phosphate + H+ -> 1-C-(indol-3-yl)glycerol 3-phosphate + CO2 + H2O | cytoplasm | 4.1.1.48, 4.1.3.27 | YKL211C [Seq_5389] | 6323449
tryptophan synthase (indoleglycerol phosphate) | 1-C-(indol-3-yl)glycerol 3-phosphate + L-serine -> glyceraldehyde 3-phosphate + H2O + L-tryptophan | cytoplasm | 4.2.1.20 | YGL026C [Seq_571] | 6342605
fructose-bisphosphate aldolase | D-fructose 1,6-bisphosphate <-> dihydroxyacetone phosphate + glyceraldehyde 3-phosphate | cytoplasm | 4.1.2.13 | YKL060C [Seq_4943] | 8435847
D-fructose 1-phosphate D-glyceraldehyde-3-phosphate-lyase | D-fructose 1-phosphate <-> D-glyceraldehyde + dihydroxyacetone phosphate | cytoplasm | 4.1.2.13 | YKL060C [Seq_4943] | -
sedoheptulose 1,7-bisphosphate D-glyceraldehyde-3-phosphate-lyase | sedoheptulose 1,7-bisphosphate <-> D-erythrose 4-phosphate + dihydroxyacetone phosphate | cytoplasm | 4.1.2.13 | YKL060C [Seq_4943] | -
3-deoxy-D-arabino-heptulosonate 7-phosphate synthetase | D-erythrose 4-phosphate + H2O + phosphoenolpyruvate -> 7-phospho-2-dehydro-3-deoxy-D-arabino-heptonic acid + phosphate | cytoplasm | 2.5.1.54 | YBR249C [Seq_4899] or YDR035W [Seq_2417] | 2880280
3-dehydroquinate synthase | 7-phospho-2-dehydro-3-deoxy-D-arabino-heptonic acid -> 3-dehydroquinate + phosphate | cytoplasm | 1.1.1.25, 2.5.1.19, 2.7.1.71, 4.2.1.10, 4.2.3.4 | YDR127W [Seq_1129] | 6355828
3-dehydroquinate dehydratase | 3-dehydroquinate -> 3-dehydroshikimate + H2O | cytoplasm | 1.1.1.25, 2.5.1.19, 2.7.1.71, 4.2.1.10, 4.2.3.4 | YDR127W [Seq_1129] | -
shikimate dehydrogenase | 3-dehydroshikimate + H+ + NADPH -> NADP(+) + shikimate | cytoplasm | 1.1.1.25, 2.5.1.19, 2.7.1.71, 4.2.1.10, 4.2.3.4 | YDR127W [Seq_1129] | 6355828
shikimate kinase | ATP + shikimate -> 3-phosphoshikimic acid + ADP + H+ | cytoplasm | 1.1.1.25, 2.5.1.19, 2.7.1.71, 4.2.1.10, 4.2.3.4 | YDR127W [Seq_1129] | 6355828
3-phosphoshikimate 1-carboxyvinyltransferase | 3-phosphoshikimic acid + phosphoenolpyruvate -> 5-O-(1-carboxyvinyl)-3-phosphoshikimic acid + phosphate | cytoplasm | 1.1.1.25, 2.5.1.19, 2.7.1.71, 4.2.1.10, 4.2.3.4 | YDR127W [Seq_1129] | 6355828
chorismate synthase | 5-O-(1-carboxyvinyl)-3-phosphoshikimic acid -> chorismate + phosphate | cytoplasm | 4.2.3.5 | YGL148W [Seq_3477] | 8971708
chorismate mutase | chorismate -> prephenate | cytoplasm | 5.4.99.5 | YPR060C [Seq_350] | 3027508
prephenate dehydratase | H+ + prephenate -> CO2 + H2O + keto-phenylpyruvate | cytoplasm | 4.2.1.51 | YNL316C [Seq_1656] | 7502583
phenylalanine transaminase | 2-oxoglutarate + L-phenylalanine <-> keto-phenylpyruvate + L-glutamate | cytoplasm | 2.6.1.39, 2.6.1.57 | YGL202W [Seq_4947] | 9491082, 9491083
histidinol-phosphate transaminase | 3-(imidazol-4-yl)-2-oxopropyl dihydrogen phosphate + L-glutamate -> 2-oxoglutarate + L-histidinol phosphate | cytoplasm | 2.6.1.9 | YIL116W [Seq_535] | -
isoleucine transaminase | 2-oxoglutarate + L-isoleucine <-> (S)-3-methyl-2-oxopentanoate + L-glutamate | cytoplasm | 2.6.1.42 | YHR208W [Seq_584] | 8798704
phosphoserine transaminase | 3-phospho-hydroxypyruvate + L-glutamate -> 2-oxoglutarate + 3-phospho-serine | cytoplasm | 2.6.1.52 | YOR184W [Seq_2669] | 8017107
L-erythro-4-hydroxyglutamate:2-oxoglutarate aminotransferase | 2-oxoglutarate + erythro-4-hydroxy-L-glutamic acid -> 4-hydroxy-2-oxoglutarate + L-glutamate | cytoplasm | 2.6.1.1 | YLR027C [Seq_4704] | -
saccharopine dehydrogenase (NADP, L-glutamate forming) | H+ + L-allysine + L-glutamate + NADPH -> H2O + L-saccharopine + NADP(+) | cytoplasm | 1.5.1.10 | YNR050C [Seq_3916] | 3123231
saccharopine dehydrogenase (NAD, L-lysine forming) | H2O + L-saccharopine + NAD -> 2-oxoglutarate + H+ + L-lysine + NADH | cytoplasm | 1.5.1.7 | YIR034C [Seq_177] | 3928261
tryptophan transaminase | 2-oxoglutarate + L-tryptophan -> indole-3-pyruvate + L-glutamate | cytoplasm | 2.6.1.39, 2.6.1.57 | YGL202W [Seq_4947] | 9491082, 9491083
tyrosine transaminase | 3-(4-hydroxyphenyl)pyruvate + L-glutamate <-> 2-oxoglutarate + L-tyrosine | cytoplasm | 2.6.1.39, 2.6.1.57 | YGL202W [Seq_4947] | 9491082, 9491083
valine transaminase | 2-oxoglutarate + L-valine <-> 3-methyl-2-oxobutanoate + L-glutamate | cytoplasm | 2.6.1.42 | YHR208W [Seq_584] | 9748245
2-isopropylmalate synthase | 3-methyl-2-oxobutanoate + acetyl-CoA + H2O -> 2-isopropylmalate + CoA + H+ | cytoplasm | 2.3.3.13 | YNL104C [Seq_1942] or YNL104C [Seq_2712] | 6090272
2-isopropylmalate hydratase | 2-isopropylmaleic acid + H2O <-> 2-isopropylmalate | cytoplasm | 4.2.1.33 | YGL009C [Seq_4343] | 3071717
phosphoserine phosphatase (L-serine) | 3-phospho-serine + H2O -> L-serine + phosphate | cytoplasm | 3.1.3.3 | YGR208W [Seq_5126] | 1326413
cystathionine beta-synthase | L-homocysteine + L-serine -> H2O + L-cystathionine | cytoplasm | 4.2.1.22 | YGR155W [Seq_4460] | 10766767
cystathionine b-lyase | H2O + L-cystathionine -> ammonium + L-homocysteine + pyruvate | cytoplasm | 4.4.1.8 | YGL184C [Seq_1830] | 10922376
5-methyltetrahydropteroyltriglutamate-homocysteine S-methyltransferase | 5-methyltetrahydropteroyltri-L-glutamic acid + L-homocysteine -> L-methionine + tetrahydropteroyltri-L-glutamic acid | cytoplasm | 2.1.1.14 | YER091C [Seq_4816] | 3542720
methionine adenosyltransferase | ATP + H2O + L-methionine -> diphosphate + phosphate + S-adenosyl-L-methionine | cytoplasm | 2.5.1.6 | YDR502C [Seq_1587] | 194884
methionine synthase | 5-methyltetrahydrofolate + L-homocysteine -> H+ + L-methionine + THF | cytoplasm | 2.1.1.14 | YER091C [Seq_4816] | 16083849
glycine hydroxymethyltransferase | L-serine + THF <-> 5,10-methylenetetrahydrofolate + H2O + L-glycine | cytoplasm | 2.1.2.1 | YBR263W [Seq_1741] or YBR263W [Seq_2799] | 8852837
pyruvate carboxylase | ATP + bicarbonate + pyruvate -> ADP + H+ + oxaloacetate + phosphate | cytoplasm | 6.4.1.1 | YBR218C [Seq_4242] | -
cystathionine g-lyase | H2O + L-cystathionine -> 2-oxobutanoate + ammonium + L-cysteine | cytoplasm | 4.4.1.1 | YAL012W [Seq_878] | 1577698
cystathionine gamma-synthase | L-cysteine + O-acetyl-L-homoserine -> acetate + H+ + L-cystathionine | cytoplasm | 2.5.1.48 | YML082W [Seq_2985] | 10821189
O-succinylhomoserine lyase (L-cysteine) | L-cysteine + O-succinyl-L-homoserine <-> H+ + L-cystathionine + succinate | cytoplasm | 4.4.1.1 | YML082W [Seq_2985] or YAL012W [Seq_878] | 8511969
L-serine deaminase | L-serine -> ammonium + pyruvate | cytoplasm | 4.3.1.17, 4.3.1.19 | YCL064C [Seq_4516] or YCL064C [Seq_5112] | 2194168
histidinol-phosphatase | H2O + L-histidinol phosphate -> L-histidinol + phosphate | cytoplasm | 3.1.3.15 | YFR025C [Seq_1633] | -
histidinol dehydrogenase | H2O + L-histidinol + 2 NAD -> 3 H+ + L-histidine + 2 NADH | cytoplasm | 1.1.1.23, 3.5.4.19, 3.6.1.31 | YCL030C [Seq_801] | -
transaldolase | glyceraldehyde 3-phosphate + sedoheptulose 7-phosphate <-> D-erythrose 4-phosphate + D-fructose 6-phosphate | cytoplasm | 2.2.1.2 | YLR354C [Seq_772] | 8300619
transketolase 2 | D-erythrose 4-phosphate + D-xylulose 5-phosphate <-> D-fructose 6-phosphate + glyceraldehyde 3-phosphate | cytoplasm | 2.2.1.1 | YBR117C [Seq_4796] or YBR117C [Seq_953] | -
phosphofructokinase | ATP + D-fructose 6-phosphate -> ADP + D-fructose 1,6-bisphosphate + H+ | cytoplasm | 2.7.1.11 | YGR240C [Seq_1807] or YGR240C [Seq_4965] | 3007939
glyceraldehyde-3-phosphate dehydrogenase | glyceraldehyde 3-phosphate + NAD + phosphate <-> 1,3-bisphospho-D-glycerate + H+ + NADH | cytoplasm | 1.2.1.12 | YJR009C [Seq_1373] or YJR009C [Seq_784] | 3905788
diphosphoglyceromutase | 1,3-bisphospho-D-glycerate <-> 2,3-bisphospho-D-glyceric acid + H+ | cytoplasm | 5.4.2.11 | YKL152C [Seq_4962] | 6313356
phosphoglycerate kinase | 1,3-bisphospho-D-glycerate + ADP <-> 3-phosphonato-D-glycerate(3-) + ATP | cytoplasm | 2.7.2.3 | YCR012W [Seq_1913] | 6347186
phosphoglycerate dehydrogenase | 3-phosphonato-D-glycerate(3-) + NAD -> 3-phospho-hydroxypyruvate + H+ + NADH | cytoplasm | 1.1.1.399, 1.1.1.95 | YIL074C [Seq_2885] | 12525494
phosphoglycerate mutase | 3-phosphonato-D-glycerate(3-) <-> 2-phospho-D-glyceric acid | cytoplasm | 5.4.2.11 | YOR283W [Seq_1662] or YKL152C [Seq_4962] | 3033435
enolase | 2-phospho-D-glyceric acid <-> H2O + phosphoenolpyruvate | cytoplasm | 4.2.1.11 | YPL281C [Seq_118] or Seq_1398 or YPL281C [Seq_766] | 7520111
pyruvate kinase | ADP + H+ + phosphoenolpyruvate -> ATP + pyruvate | cytoplasm | 2.7.1.40 | YOR347C [Seq_5168] | 6185493
transketolase 1 | D-xylulose 5-phosphate + ribose-5-phosphate <-> glyceraldehyde 3-phosphate + sedoheptulose 7-phosphate | cytoplasm | 2.2.1.1 | YBR117C [Seq_4796] or YBR117C [Seq_953] | 8268320
triose-phosphate isomerase | dihydroxyacetone phosphate <-> glyceraldehyde 3-phosphate | cytoplasm | 5.3.1.1 | YDR050C [Seq_4983] | 6759603
phosphofructokinase (s7p) | ATP + sedoheptulose 7-phosphate -> ADP + H+ + sedoheptulose 1,7-bisphosphate | cytoplasm | 2.7.1.11 | YGR240C [Seq_1807] or YGR240C [Seq_4965] | -
sedoheptulose bisphosphatase | sedoheptulose 1,7-bisphosphate -> phosphate + sedoheptulose 7-phosphate | cytoplasm | 3.1.3.37 | YKR043C [Seq_1778] | 21663798, 22672422
Imidazole-glycerol-3-phosphate synthase | 5-[(5-phospho-1-deoxy-D-ribulos-1-ylamino)methylideneamino]-1-(5-phospho-D-ribosyl)imidazole-4-carboxamide + L-glutamine -> AICAR + D-erythro-1-(imidazol-4-yl)glycerol 3-phosphate + H+ + L-glutamate | cytoplasm | 2.4.2.-, 4.1.3.- | YBR248C [Seq_525] | -
imidazoleglycerol-phosphate dehydratase | D-erythro-1-(imidazol-4-yl)glycerol 3-phosphate -> 3-(imidazol-4-yl)-2-oxopropyl dihydrogen phosphate + H2O | cytoplasm | 4.2.1.19 | YOR202W [Seq_4334] | -
L-aminoadipate-semialdehyde dehydrogenase (NADPH) | ATP + H+ + L-2-aminoadipate + NADPH -> AMP + diphosphate + L-allysine + NADP(+) | cytoplasm | 1.2.1.31, 1.2.1.95, 2.7.8.7 | YBR115C [Seq_1672] and YGL154C [Seq_2013] | 3928261
2-oxo-4-methyl-3-carboxypentanoate decarboxylation | (2S)-2-isopropyl-3-oxosuccinate + H+ -> 4-methyl-2-oxopentanoate + CO2 | mitochondrion | 2.6.1.42 | YHR208W [Seq_584] | -
leucine transaminase | 2-oxoglutarate + L-leucine <-> 4-methyl-2-oxopentanoate + L-glutamate | mitochondrion | 2.6.1.42 | YHR208W [Seq_584] | 8798704
acteylornithine transaminase | 2-acetamido-5-oxopentanoate + L-glutamate -> 2-oxoglutarate + N(2)-acetyl-L-ornithine | mitochondrion | 2.6.1.11 | YOL140W [Seq_1772] | -
isoleucine transaminase | 2-oxoglutarate + L-isoleucine <-> (S)-3-methyl-2-oxopentanoate + L-glutamate | mitochondrion | 2.6.1.42 | YHR208W [Seq_584] | 8798704
aspartate transaminase | L-glutamate + oxaloacetate -> 2-oxoglutarate + L-aspartate | mitochondrion | 2.6.1.1 | YKL106W [Seq_985] | 1482685
L-alanine transaminase | 2-oxoglutarate + L-alanine <-> L-glutamate + pyruvate | mitochondrion | 2.6.1.2 | YLR089C [Seq_3825] | -
N-acteylglutamate synthase | acetyl-CoA + L-glutamate <-> CoA + H+ + N-acetyl-L-glutamate | mitochondrion | 2.3.1.1, 2.3.1.35 | YJL071W [Seq_4641] or YMR062C [Seq_3436] | -
acetylglutamate kinase | ATP + N-acetyl-L-glutamate -> ADP + N-acetyl-L-gamma-glutamyl phosphate | mitochondrion | 1.2.1.38, 2.7.2.8 | YER069W [Seq_2968] | -
N-acetyl-g-glutamyl-phosphate reductase | H+ + N-acetyl-L-gamma-glutamyl phosphate + NADPH -> 2-acetamido-5-oxopentanoate + NADP(+) + phosphate | mitochondrion | 1.2.1.38, 2.7.2.8 | YER069W [Seq_2968] | -
isocitrate dehydrogenase | isocitrate + NADP(+) -> 2-oxoglutarate + CO2 + NADPH | mitochondrion | 1.1.1.42 | YDL066W [Seq_4931] or YDL066W [Seq_4932] | 1989987, 8099357
L-erythro-4-hydroxyglutamate:2-oxoglutarate aminotransferase | 2-oxoglutarate + erythro-4-hydroxy-L-glutamic acid -> 4-hydroxy-2-oxoglutarate + L-glutamate | mitochondrion | 2.6.1.1 | YKL106W [Seq_985] | -
ornithine transacetylase | L-glutamate + N(2)-acetyl-L-ornithine -> N-acetyl-L-glutamate + ornithine | mitochondrion | 2.3.1.1, 2.3.1.35 | YMR062C [Seq_3436] | -
valine transaminase, mitochondiral | 2-oxoglutarate + L-valine <-> 3-methyl-2-oxobutanoate + L-glutamate | mitochondrion | 2.6.1.42 | YHR208W [Seq_584] | 9748245
2-isopropylmalate synthase | 3-methyl-2-oxobutanoate + acetyl-CoA + H2O -> 2-isopropylmalate + CoA + H+ | mitochondrion | 2.3.3.13 | YNL104C [Seq_1942] or YNL104C [Seq_2712] | 6090272
homocitrate synthase | 2-oxoglutarate + acetyl-CoA + H2O -> CoA + H+ + homocitrate | mitochondrion | 2.3.3.14 | YDL131W [Seq_3410] or YDL131W [Seq_885] | -
2-methylcitrate dehydratase | homocitrate <-> but-1-ene-1,2,4-tricarboxylic acid + H2O | mitochondrion | 4.2.1.36 | YDR234W [Seq_1776] or YDR234W [Seq_732] | 5908136
homoacontinate hydratase | but-1-ene-1,2,4-tricarboxylic acid + H2O <-> homoisocitrate | mitochondrion | 4.2.1.36 | YDR234W [Seq_1776] or YJL200C [Seq_194] or YJL200C [Seq_5163] or YDR234W [Seq_732] | 2507177
homoisocitrate dehydrogenase | homoisocitrate + NAD -> 2-oxoadipic acid + CO2 + H+ + NADH | mitochondrion | 1.1.1.87 | YIL094C [Seq_2734] | 10714900
2-aceto-2-hydroxybutanoate synthase | 2-oxobutanoate + H+ + pyruvate -> (S)-2-acetyl-2-hydroxybutanoate + CO2 | mitochondrion | 2.2.1.6 | (YCL009C [Seq_4944] and YMR108W [Seq_5498]) or YMR108W [Seq_5498] | 8972574
ketol-acid reductoisomerase (2-aceto-2-hydroxybutanoate) | (S)-2-acetyl-2-hydroxybutanoate + H+ + NADPH -> (2R,3R)-2,3-dihydroxy-3-methylpentanoate + NADP(+) | mitochondrion | 1.1.1.86 | YLR355C [Seq_2070] | 3027658
dihydroxy-acid dehydratase (2,3-dihydroxy-3-methylpentanoate) | (2R,3R)-2,3-dihydroxy-3-methylpentanoate -> (S)-3-methyl-2-oxopentanoate + H2O | mitochondrion | 4.2.1.9 | YJR016C [Seq_3340] | 14576278
acetolactate synthase | H+ + 2 pyruvate -> 2-acetyllactic acid + CO2 | mitochondrion | 2.2.1.6 | (YCL009C [Seq_4944] and YMR108W [Seq_5498]) or YMR108W [Seq_5498] | 8972574
acetohydroxy acid isomeroreductase | 2-acetyllactic acid + H+ + NADPH -> (R)-2,3-dihydroxy-3-methylbutanoate + NADP(+) | mitochondrion | 1.1.1.86 | YLR355C [Seq_2070] | 8972574
dihydroxy-acid dehydratase (2,3-dihydroxy-3-methylbutanoate) | (R)-2,3-dihydroxy-3-methylbutanoate -> 3-methyl-2-oxobutanoate + H2O | mitochondrion | 4.2.1.9 | YJR016C [Seq_3340] | 14576278
3-isopropylmalate dehydratase | (2R,3S)-3-isopropylmalate <-> 2-isopropylmaleic acid + H2O | cytoplasm | 4.2.1.33 | YGL009C [Seq_4343] | 3071717
4-hydroxy-L-threonine synthase | 4-(phosphonooxy)-L-threonine + H2O -> 4-hydroxy-L-threonine + phosphate | cytoplasm | 4.2.3.1 | YCR053W [Seq_2531] | 8082795
aspartate kinase | ATP + L-aspartate -> 4-phospho-L-aspartate + ADP | cytoplasm | 2.7.2.4 | YER052C [Seq_3051] | 9315655
aspartate-semialdehyde dehydrogenase | 4-phospho-L-aspartate + H+ + NADPH -> L-aspartate 4-semialdehyde + NADP(+) + phosphate | cytoplasm | 1.2.1.11 | YDR158W [Seq_3667] | 2570346
homoserine dehydrogenase (NADH) | H+ + L-aspartate 4-semialdehyde + NADH -> L-homoserine + NAD | cytoplasm | 1.1.1.3 | YJR139C [Seq_3087] | 8500624, 11341914
homoserine kinase | ATP + L-homoserine -> ADP + H+ + O-phospho-L-homoserine | cytoplasm | 2.7.1.39 | YHR025W [Seq_2975] | 8973190
threonine synthase | H2O + O-phospho-L-homoserine -> L-threonine + phosphate | cytoplasm | 4.2.3.1 | YCR053W [Seq_2531] | 8082795
L-threonine deaminase | L-threonine -> 2-oxobutanoate + ammonium | cytoplasm | 4.3.1.17, 4.3.1.19 | YCL064C [Seq_4516] or YCL064C [Seq_5112] | 1628804
threonine aldolase | L-threonine -> acetaldehyde + L-glycine | cytoplasm | 4.1.2.48 | YEL046C [Seq_288] or YEL046C [Seq_4744] | 9151955
homoserine dehydrogenase (NADP) | H+ + L-aspartate 4-semialdehyde + NADPH -> L-homoserine + NADP(+) | cytoplasm | 1.1.1.3 | YJR139C [Seq_3087] | 8500624
citrate synthase | acetyl-CoA + H2O + oxaloacetate -> citrate + CoA + H+ | mitochondrion | 2.3.3.1 | YNR001C [Seq_3526] | 9140965
citrate to cis-aconitate(3-) | citrate <-> cis-aconitate + H2O | mitochondrion | 4.2.1.3 | YJL200C [Seq_194] or YJL200C [Seq_5163] | 21623372
cis-aconitate(3-) to isocitrate | cis-aconitate + H2O <-> isocitrate | mitochondrion | 4.2.1.3 | YJL200C [Seq_194] or YJL200C [Seq_5163] | 21623372
isocitrate dehydrogenase (NAD+) | isocitrate + NAD -> 2-oxoglutarate + CO2 + NADH | mitochondrion | 1.1.1.41 | YNL037C [Seq_1869] and YOR136W [Seq_4432] | 1644826
citrate to cis-aconitate(3-), cytoplasmic | citrate <-> cis-aconitate + H2O | cytoplasm | 4.2.1.3 | YJL200C [Seq_194] or YJL200C [Seq_5163] | 15975908
cis-aconitate(3-) to isocitrate | cis-aconitate + H2O <-> isocitrate | cytoplasm | 4.2.1.3 | YJL200C [Seq_194] or YJL200C [Seq_5163] | 15975908
cysteine synthase | hydrogen sulfide + O-acetyl-L-serine -> acetate + H+ + L-cysteine | cytoplasm | 2.5.1.47, 2.5.1.49 | YLR303W [Seq_3670] | 21623372, 7765825
glycine hydroxymethyltransferase | L-serine + THF <-> 5,10-methylenetetrahydrofolate + H2O + L-glycine | mitochondrion | 2.1.2.1 | YBR263W [Seq_1741] or YBR263W [Seq_2799] | 22672422, 8852837
homocitrate synthase | 2-oxoglutarate + acetyl-CoA + H2O -> CoA + H+ + homocitrate | nucleus | 2.3.3.14 | YDL131W [Seq_3410] or YDL131W [Seq_885] | -
isocitrate dehydrogenase (NADP+), peroxisomal | isocitrate + NADP(+) -> 2-oxoglutarate + CO2 + NADPH | peroxisome | 1.1.1.42 | YDL066W [Seq_4931] or YDL066W [Seq_4932] | 9175438
aspartate transaminase | 2-oxoglutarate + L-aspartate <-> L-glutamate + oxaloacetate | peroxisome | 2.6.1.1 | YLR027C [Seq_4704] | 9288922
tyrosine transaminase | 3-(4-hydroxyphenyl)pyruvate + L-glutamate -> 2-oxoglutarate + L-tyrosine | peroxisome | 2.6.1.1 | YLR027C [Seq_4704] | -
L-erythro-4-hydroxyglutamate:2-oxoglutarate aminotransferase | 2-oxoglutarate + erythro-4-hydroxy-L-glutamic acid -> 4-hydroxy-2-oxoglutarate + L-glutamate | peroxisome | 2.6.1.1 | YLR027C [Seq_4704] | -
citrate synthase, peroxisomal | acetyl-CoA + H2O + oxaloacetate -> citrate + CoA + H+ | peroxisome | 2.3.3.16 | YNR001C [Seq_3526] | 10587442
L-allo-threonine aldolase | L-allothreonine -> acetaldehyde + L-glycine | cytoplasm | 4.1.2.48 | YEL046C [Seq_288] or YEL046C [Seq_4744] | 9151955
L-hydroxyproline reductase (NADP) | 1-pyrroline-3-hydroxy-5-carboxylic acid + 2 H+ + NADPH -> L-proline + NADP(+) | cytoplasm | 1.5.1.2 | YER023W [Seq_4815] | -
L-threonine deaminase | L-threonine -> 2-oxobutanoate + ammonium | mitochondrion | 4.3.1.19 | YER086W [Seq_5343] | 3289762
O-acetylhomoserine (thiol)-lyase | methanethiol + O-acetyl-L-homoserine -> acetate + H+ + L-methionine | cytoplasm | 2.5.1.47, 2.5.1.49 | YLR303W [Seq_3670] | 15042590
O-acetylhomoserine (thiol)-lyase | hydrogen sulfide + O-acetyl-L-homoserine -> acetate + H+ + L-homocysteine | cytoplasm | 2.5.1.47, 2.5.1.49 | YLR303W [Seq_3670] | 15042590
pyrroline-5-carboxylate reductase | 1-pyrroline-5-carboxylate + 2 H+ + NADPH -> L-proline + NADP(+) | cytoplasm | 1.5.1.2 | YER023W [Seq_4815] | -
ribose-5-phosphate isomerase | D-ribulose 5-phosphate <-> ribose-5-phosphate | cytoplasm | 5.3.1.6 | YOR095C [Seq_2675] | 9763699
phosphoribosylpyrophosphate synthetase | ATP + ribose-5-phosphate -> AMP + H+ + PRPP | cytoplasm | 2.7.6.1 | (YKL181W [Seq_356] and YBL068W [Seq_5193]) or (YKL181W [Seq_356] and YHL011C [Seq_2613]) or (YBL068W [Seq_5193] and YOL061W [Seq_957]) | 10212224
ATP phosphoribosyltransferase | ATP + PRPP -> 5-phosphoribosyl-ATP + diphosphate | cytoplasm | 2.4.2.17 | YER055C [Seq_2064] | -
phosphoribosyl-ATP pyrophosphatase | 5-phosphoribosyl-ATP + H2O -> 1-(5-phosphoribosyl)-5'-AMP + diphosphate + H+ | cytoplasm | 1.1.1.23, 3.5.4.19, 3.6.1.31 | YCL030C [Seq_801] | -
phosphoribosyl-AMP cyclohydrolase | 1-(5-phosphoribosyl)-5'-AMP + H2O -> 1-(5-phospho-D-ribosyl)-5-[(5-phospho-D-ribosylamino)methylideneamino]imidazole-4-carboxamide | cytoplasm | 1.1.1.23, 3.5.4.19, 3.6.1.31 | YCL030C [Seq_801] | 7049842
1-(5-phosphoribosyl)-5-[(5-phosphoribosylamino)methylideneamino)imidazole-4-carboxamide isomerase | 1-(5-phospho-D-ribosyl)-5-[(5-phospho-D-ribosylamino)methylideneamino]imidazole-4-carboxamide -> 5-[(5-phospho-1-deoxy-D-ribulos-1-ylamino)methylideneamino]-1-(5-phospho-D-ribosyl)imidazole-4-carboxamide | cytoplasm | 5.3.1.16 | YIL020C [Seq_1789] | -
ribulose 5-phosphate 3-epimerase | D-ribulose 5-phosphate <-> D-xylulose 5-phosphate | cytoplasm | 5.1.3.1 | YJL121C [Seq_5197] | 9032985
arginase | H2O + L-arginine -> ornithine + urea | cytoplasm | 3.5.3.1 | YPL111W [Seq_4807] | -
ornithine carbamoyltransferase | carbamoyl phosphate + ornithine -> H+ + L-citrulline + phosphate | cytoplasm | 2.1.3.3 | YJL088W [Seq_3734] | -
argininosuccinate synthase | ATP + L-aspartate + L-citrulline <-> (N(omega)-L-arginino)succinic acid + AMP + diphosphate + H+ | cytoplasm | 6.3.4.5 | YOL058W [Seq_269] | 35347
argininosuccinate lyase | (N(omega)-L-arginino)succinic acid <-> fumarate + L-arginine | cytoplasm | 4.3.2.1 | YHR019C [Seq_1799] or YHR019C [Seq_3591] | -

Genes: YIL020C, YCL009C, YMR108W, YER152C, YGL202W, YJL060W, YDR035W, YBR249C, YGL009C, YNL104C, YDR234W, YHR208W, YDR127W, YCR053W, YER091C, YLR355C, YER069W, YOL140W, YDR354W, YER090W, YKL211C, YPL111W, YHR019C, YOL058W, YER052C, YLR027C, YKL106W, YDR158W, YER055C, YPR060C, YGL148W, YJL200C, YNR001C, YGL184C, YGR155W, YAL012W, YML082W, YLR303W, YKL060C, YJR016C, YKL152C, YPL281C, Seq_1398, YDR300C, YDL171C, YOR323C, YPR035W, YJR009C, YBR263W, YCL030C, YFR025C, YIL116W, YDL131W, YIL094C, YJR139C, YHR025W, YBR248C, YOR202W, YNL037C, YOR136W, YDL066W, YLR089C, YEL046C, YBR115C, YGL154C, YER023W, YCL064C, YER086W, YDR502C, YJL071W, YMR062C, YJL088W, YGR240C, YIL074C, YCR012W, YOR283W, YDR007W, YKL181W, YBL068W, YHL011C, YOL061W, YGR208W, YOR184W, YNL316C, YBR218C, YOR347C, YOR095C, YJL121C, YIR034C, YNR050C, YLR354C, YBR117C, YDR050C, YGL026C, YKR043C